SDS (cpd08043) in ModelSEED biochemistry

formula C12H25NaO4S, charge 0, mass 23.0; SMILES CCCCCCCCCCCCOS(=O)(=O)[O-].[Na+]; InChIKey DBMJMQXJHONAFJ-UHFFFAOYSA-M

Synonyms: Sodicum lauryl sulfate; Sodium dodecyl sulfate; Sodium lauryl sulfate; sodium dodecyl sulfate

KEGG C11166; MetaCyc CPD-16983

Formed in:
- SDS [inside] <=> SDS [outside] (rxn39182)